Pathway figure: The “Hinge and Latch” Hypothesis
Paper: Molecular and Chemical Regulation of the Keap1-Nrf2 Signaling Pathway. Young-Sam Keum, et al. Molecules. 2014 Jul;19(7):10074-10089. PMC6270911, F3

Caption: The “Hinge and Latch” Hypothesis. Under basal conditions, Keap1 forms a homodimer and associates with Cullin-3 protein. At the same time, the DGR domains of two Keap1 bind to the DLG (latch) and the ETGE (hinge) domains in a single Nrf2. In response to Nrf2 inducers, the DLG motif in Nrf2, but not ETGE motif in Nrf2, is released from the DGR domain in Keap1.
